MNXR195518: Nitrate reductase (Menaquinol-8) (periplasm)

Reaction: nitrite [side 1] + MK-8 [side 2] + H2O [side 1] = Menaquinol 8 [side 2] + nitrate [side 1]
Mass and charge balanced. Transport between compartments.
Compounds:
- nitrite (MNXM107; chebi:16301), NO2, charge -1, SMILES O=N[O-]
- MK-8 (MNXM1370053; chebi:205208), C51H72O2, charge 0, SMILES CC(C)=CCCC(C)=CCCC(C)=CCCC(C)=CCCC(C)=CCCC(C)=CCCC(C)=CCCC(C)=CCC1=C(C)C(=O)C2=C(C=CC=C2)C1=O
- H2O (WATER; mnx:WATER), H2O, charge 0, SMILES [H]O[H]
- Menaquinol 8 (MNXM1368769; biggM:mql8), C51H74O2, charge 0, SMILES CC(C)=CCCC(C)=CCCC(C)=CCCC(C)=CCCC(C)=CCCC(C)=CCCC(C)=CCCC(C)=CCC1=C(O)C2=C(C=CC=C2)C(O)=C1C
- nitrate (MNXM732398; chebi:17632), NO3, charge -1, SMILES O=[N+]([O-])[O-]
EC numbers: 1.7.99.4 (Transferred entry: 1.7.1.1, 1.7.1.2, 1.7.1.3, 1.7.5.1, 1.7.7.2 and 1.9.6.1)

The same reaction in each source database:
- BiGG NO3R2bpp (Nitrate reductase (Menaquinol-8) (periplasm)): Menaquinone 8 [cytosol] + H2O H2O [periplasm] + Nitrite [periplasm] = Menaquinol 8 [cytosol] + Nitrate [periplasm]
